Toluene (anaerobic): biotransformation pathway (enviPath, EAWAG-BBD)

Toluene is one of the most water soluble aromatic hydrocarbons. Anaerobic toluene mineralization under denitrifying conditions was demonstrated for pure bacterial cultures. This page shows only its anaerobic pathway. The aerobic degradation of toluene is documented elsewhere in the EAWAG-BBD. Anaerobic toluene mineralization is assumed to proceed via benzoate (benzoyl-CoA) as intermediate. The following tentative pathway for anaerobic toluene oxidation to benzoate (benzoyl-CoA) was compiled from [http://www.ncbi.nlm.nih.gov/pubmed/9006019|Beller and Spormann 1997], J. Bacteriol. 179 (3): 670-676 and [http://www.ncbi.nlm.nih.gov/pubmed/8706665|Biegert et al. 1996], Eur. J. Biochem. 238 (3):661-668. In vitro studies were conducted using Azoarcus sp. strain T and Thauera aromatica, respectively. In these studies, benzylsuccinate, E-phenylitaconate, and benzoyl-CoA (benzoate) were identified as intermediates in anaerobic toluene metabolism. Oxidation of benzylsuccinate to E-phenylitaconate is dependent on CoA (succinyl-CoA), suggesting that the true metabolic intermediates may be benzylsuccinyl-CoA and E-phenylitaconyl-CoA. Compounds in brackets were not identified yet but were postulated based on other experiments. Reversibility of individual reactions involved has not been addressed. Activity of E-phenylitaconyl-CoA hydratase was not demonstrated directly.